SEED subsystem: Amidase clustered with urea and nitrile hydratase functions

Functional roles, each with the reactions it catalyses.

Aliphatic amidase amiE (EC 3.5.1.4)
  rxn00231: H2O + Acetamide => NH3 + Acetate
  rxn01843: NH3 + PACT => H2O + H+ + 2-Phenylacetamide
  rxn02222: H2O + Indole-3-acetamide => NH3 + Indoleacetate
  rxn02275: H2O + 4-Guanidinobutanamide <=> NH3 + 4-Guanidinobutanoate
  rxn03839: H2O + Acrylamide => NH3 + Acrylate
  rxn03869: H2O + Benzamide => NH3 + Benzoate
Urea channel UreI
  rxn05667: Urea [outside] <=> Urea [inside]

Class: Nitrogen Metabolism